MNXR169350: reaction in the MetaNetX namespace

Reaction: 2 reduced [adrenodoxin] + 25-hydroxy-24-oxocalciol + O2 = 2 oxidized [adrenodoxin] + 23S,25-dihydroxy-24-oxocholecalciferol + H2O
Not balanced or not checked.
Compounds:
- reduced [adrenodoxin] (MNXM1091352; rheaG:9998)
- 25-hydroxy-24-oxocalciol (MNXM35711; chebi:47805), C27H42O3, charge 0, SMILES C=C1CC[C@H](O)C/C1=C/C=C1\CCC[C@]2(C)[C@@H]([C@H](C)CCC(=O)C(C)(C)O)CC[C@@H]12
- O2 (MNXM735438; chebi:15379), O2, charge 0, SMILES O=O
- oxidized [adrenodoxin] (MNXM1091353; rheaG:9999)
- 23S,25-dihydroxy-24-oxocholecalciferol (MNXM30697; chebi:90980), C27H42O4, charge 0, SMILES C=C1CC[C@H](O)C/C1=C/C=C1\CCC[C@]2(C)[C@@H]([C@H](C)C[C@H](O)C(=O)C(C)(C)O)CC[C@@H]12
- H2O (WATER; mnx:WATER), H2O, charge 0, SMILES [H]O[H]

The same reaction in each source database:
- Rhea 49268: 25-hydroxy-24-oxocalciol + 2 reduced [adrenodoxin] + O2 + 2 H(+) = 23S,25-dihydroxy-24-oxocholecalciferol + 2 oxidized [adrenodoxin] + H2O
